superoxide radicals degradation in Escherichia coli IAI1
Subsystem of iECIAI1_1343, a genome-scale metabolic model of Escherichia coli IAI1. It holds 1 reaction and 1 gene.
The model file names no subsystems; reactions are grouped by the subsystem or pathway that their identifiers have in BiGG, VMH, KEGG or MetaCyc, so a group may be only a fragment of its pathway.

1. Superoxide dismutase (SPODMpp), EC 1.15.1.1
   2 H+ + 2 Superoxide anion -> Hydrogen peroxide + O2  (periplasm)
   Genes: sodC [ECIAI1_1698] Closed in the default model.